A compound

[Properties]
- Formula: C22H31N5O4
- Exact mass: 429.2376
- Mol weight: 429.51

[Classification]
- Prodrugs [br08324.html]

This compound is Melagatran.
KEGG compound C21551

[Comment]
- Same as: D07143

[Cross-references]
- CAS: 159776-70-2
- PubChem: 336445189
- PDB-CCD: MEL[PDBj]
